Organism: Escherichia coli O157:H7 (strain EC4115 / EHEC)

Sub-pathway: glutathione from L-cysteine and L-glutamate
Step 1 of 2: Glutamate--cysteine ligase, gene gshA (ECH74115_3934), UniProt B5Z2A3, EC 6.3.2.2
  L-cysteine + L-glutamate + ATP = gamma-L-glutamyl-L-cysteine + ADP + phosphate + H(+) [RHEA:13285]
  Evidence for the pathway: by sequence model

Pathway: glutathione biosynthesis (sulfur metabolism) in Escherichia coli O157:H7 (strain EC4115 / EHEC).
